The integrative ruminal metabolic pathway changes on the steers with the greatest average daily gain compare to the least ADG with similar average dry matter intake according to Bos taurus KEGG pathway database
Rumen Fluid Metabolomics Analysis Associated with Feed Efficiency on Crossbred Steers. Virginia M. Artegoitia, et al. Sci Rep. 2017;7:2864. PMC5460109, F3

The integrative ruminal metabolic pathway changes on the steers with the greatest average daily gain compare to the least ADG with similar average dry matter intake according to Bos taurus KEGG pathway database. UPLC-qTOF 90 metabolites identified to differ between ADG by t-test (P < 0.1).
